5-Hydroxy-2-oxo-4-ureido-2,5-dihydro-1H-imidazole-5-carboxylate (cpd09027) in ModelSEED biochemistry

formula C5H5N4O5, charge -1, mass 201.0; SMILES NC(=O)N=C1NC(=O)NC1(O)C(=O)[O-]; InChIKey WHKYNCPIXMNTRQ-UHFFFAOYSA-M

Synonyms: (S)-2-oxo-4-hydroxy-4-carboxy-5-ureidoimidazoline; (S)-5-hydroxy-2-oxo-4-ureido-2,5-dihydro-1H imidazole-5-carboxylate; (S)-OHCU; 2-Oxo-4-hydroxy-4-carboxy-5-ureidoimidazoline; 2-oxo-4-hydroxy-4-carboxy-5-ureidoimidazoline; 4-(carbamoylamino)-5-hydroxy-2-oxo-2,5-dihydro-1H-imidazole-5-carboxylate; 5-hydroxy-2-oxo-4-ureido-2,5-dihydro-1H imidazole-5-carboxylate; OHCU

KEGG C12248; MetaCyc CPD-5821; ChEBI 58639; BiGG 5houdic

Formed in:
- H2O + 5-Hydroxyisourate => H+ + 5-Hydroxy-2-oxo-4-ureido-2,5-dihydro-1H-imidazole-5-carboxylate (rxn04453, EC 3.5.2.17)
- 5-Hydroxyisourate => 5-Hydroxy-2-oxo-4-ureido-2,5-dihydro-1H-imidazole-5-carboxylate (rxn30586, EC 3.5.2.17-)
- 5-Hydroxy-2-oxo-4-ureido-2,5-dihydro-1H-imidazole-5-carboxylate [inside] <=> 5-Hydroxy-2-oxo-4-ureido-2,5-dihydro-1H-imidazole-5-carboxylate [outside] (rxn32610)
Consumed in:
- H+ + 5-Hydroxy-2-oxo-4-ureido-2,5-dihydro-1H-imidazole-5-carboxylate => CO2 + Allantoin (rxn04456, EC 4.1.1.-)
- H+ + 5-Hydroxy-2-oxo-4-ureido-2,5-dihydro-1H-imidazole-5-carboxylate => CO2 + (R)-Allantoin (rxn04457)
- H+ + 5-Hydroxy-2-oxo-4-ureido-2,5-dihydro-1H-imidazole-5-carboxylate => CO2 + (S)(+)-Allantoin (rxn24134, EC 4.1.1.97)